Relations of Homo sapiens ZNF594 in Comparative Toxicogenomics Database, through Pathway Commons

ZNF594 is affected by 2-methylcholine [PMID 21179406]; Arsenic [PMID 25304211]; Zinc deficiency [PMID 22171008]; cyclosporin A [PMID 25562108, 27989131]; iron dichloride [PMID 35984750]; methylmercury chloride [PMID 28001369]; ozone [PMID 35430440]; quercetin [PMID 21632981]; silicon dioxide [PMID 25895662]; sodium arsenite [PMID 34032870]; temozolomide [PMID 31758290]; trichostatin A [PMID 24935251]; urethane [PMID 28818685]; valproic acid [PMID 23179753, 24935251, 25979313].